Pathway: D-sorbitol degradation
Organism: Klebsiella pneumoniae

Class: Carbohydrate metabolism

Sub-pathway: D-fructose 6-phosphate from D-sorbitol 6-phosphate
Step 1 of 1: Sorbitol-6-phosphate 2-dehydrogenase, gene sorD, UniProt P37079, EC 1.1.1.140
  D-sorbitol 6-phosphate + NAD(+) = beta-D-fructose 6-phosphate + NADH + H(+) [RHEA:19837]
